P1,P5-bis(5'-adenosyl)pentaphosphate nucleotidohydrolase (AMP-forming)
KEGG reaction R09882

## Equation
Bis(5'-adenosyl) pentaphosphate + H2O <=> Adenosine tetraphosphate + AMP

## Compounds
- H2O (C00001, H2O)
- AMP (C00020, C10H14N5O7P)
- Adenosine tetraphosphate (C03483, C10H17N5O16P4)
- Bis(5'-adenosyl) pentaphosphate (C04058, C20H29N10O22P5)

## Substrate-product pairs
- AMP / Bis(5'-adenosyl) pentaphosphate (RC00002)
- Adenosine tetraphosphate / Bis(5'-adenosyl) pentaphosphate (RC00002)

## Enzymes
- diadenosine hexaphosphate hydrolase (AMP-forming) (EC 3.6.1.60)

## Cross-references
- RHEA: 32054
